Ortholog: disintegrin and metalloproteinase domain-containing protein 22
KEGG ortholog K16068
Symbol: ADAM22
EC: 3.4.24.-

## Diseases
- Early infantile epileptic encephalopathy (H00606)

## Functional classification
- KEGG Orthology (KO) > Brite Hierarchies > Protein families: metabolism > Peptidases and inhibitors
- Peptidases and inhibitors > Metallo peptidases > Family M12: astacin/adamalysin family

## Genes in model organisms
- Homo sapiens (human): ADAM22
- Mus musculus (house mouse): Adam22
- Rattus norvegicus (rat): Adam22
- Danio rerio (zebrafish): adam22

## References
- Sagane K et al. LGI1 and LGI4 bind to ADAM22, ADAM23 and ADAM11. Int J Biol Sci 4:387-96 (2008) doi:10.7150/ijbs.4.387
- Zhu P et al. ADAM22 plays an important role in cell adhesion and spreading with the assistance of 14-3-3. Biochem Biophys Res Commun 331:938-46 (2005) doi:10.1016/j.bbrc.2005.03.229
